Compound: Diethylstilbestrol monomethyl ether
KEGG compound C14551
Also called: Mestilbol

## Properties
Formula: C19H22O2
Exact mass: 282.162
Mol weight: 282.3768

## Cross-references
CAS: 7773-60-6
PubChem: 17395551
ChEBI: 34702
NIKKAJI: J8.968K
